5-(L-Alanin-3-yl)-2-hydroxy-cis,cis-muconate 6-semialdehyde (cpd02915) in ModelSEED biochemistry

formula C9H10NO6, charge -1, mass 228.0; SMILES [NH3+][C@@H](C/C(C=O)=C/C=C(/O)C(=O)[O-])C(=O)[O-]; InChIKey OAPFPZKGGMKELA-WEBQFGJISA-M

Synonyms: (2E,4Z,7S)-7-ammonio-5-formyl-2-hydroxyocta-2,4-dienedioate; (2E,4Z,7S)-7-azaniumyl-5-formyl-2-hydroxyocta-2,4-dienedioate; 2,3-seco-dopa; 5-(L-alanin-3-yl)-2-hydroxy-cis,cis-muconate 6-semialdehyde anion; AHMS

KEGG C04797; MetaCyc CPD-252; ChEBI 58227

Formed in:
- O2 + L-Dopa => H+ + 5-(L-Alanin-3-yl)-2-hydroxy-cis,cis-muconate 6-semialdehyde (rxn01495, EC 1.13.11.30)
- NADH + H+ + Stizolobinate => NAD + 5-(L-Alanin-3-yl)-2-hydroxy-cis,cis-muconate 6-semialdehyde (rxn03155, EC 1.13.11.30)
- NADPH + H+ + Stizolobinate => NADP + 5-(L-Alanin-3-yl)-2-hydroxy-cis,cis-muconate 6-semialdehyde (rxn03156, EC 1.13.11.30)
- 2 H+ + Stizolobinate => 5-(L-Alanin-3-yl)-2-hydroxy-cis,cis-muconate 6-semialdehyde (rxn23206)
Consumed in:
- 5-(L-Alanin-3-yl)-2-hydroxy-cis,cis-muconate 6-semialdehyde <=> H2O + H+ + (4Z)-4-[(2E)-3-carboxylato-3-hydroxyprop-2-en-1-ylidene]-3,4-dihydro-2H-pyrrole-2-carboxylate (rxn23203)
- 5-(L-Alanin-3-yl)-2-hydroxy-cis,cis-muconate 6-semialdehyde => H2O + H+ + muscaflavin (rxn23205)
- 5-(L-Alanin-3-yl)-2-hydroxy-cis,cis-muconate 6-semialdehyde + Acceptor <=> Stizolobinate + Donor-H2 (rxn48362)
- 5-(L-Alanin-3-yl)-2-hydroxy-cis,cis-muconate 6-semialdehyde => H2O + 4-(3-carboxy-3-oxo-propenyl)-2,3-dihydro-1H-pyrrole-2-carboxylate (rxn59720)